Synechococcus elongatus PCC 7942: enzymatic reactions outside pathways, EC 3.8

Source: SynelCyc

Reactions:
- 1,3,4,6-tetrachloro-1,4-cyclohexadiene + H2O <=> H+ + 2,4,5-trichloro-2,5-cyclohexadiene-1-diol + chloride (EC 3.8.1.5; LINB1-RXN)
   enzyme: Haloalkane dehalogenase, encoded by SYNPCC7942_0901
- H2O + a 1-haloalkane <=> a primary alcohol + a halide anion (EC 3.8.1.5; HALOALKANE-DEHALOGENASE-RXN)
   enzyme: Haloalkane dehalogenase, encoded by SYNPCC7942_0901
- 2,4,5-trichloro-2,5-cyclohexadiene-1-diol + H2O <=> H+ + 2,5-dichloro-2,5-cyclohexadiene-1,4-diol + chloride (EC 3.8.1.5; LINB2-RXN)
   enzyme: Haloalkane dehalogenase, encoded by SYNPCC7942_0901
- H2O + bromochloromethane <=> 2 H+ + bromide + chloride + formaldehyde (EC 3.8.1.1; ALKYLHALIDASE-RXN)
   enzyme: Haloalkane dehalogenase, encoded by SYNPCC7942_0901
